PDZD11-nectin3 complex
Homo sapiens, CORUM

Functions: calcium ion homeostasis
Purification: coimmunoprecipitation
Reference: PMID 27044745

Subunits (2):
- NECTIN3 (nectin cell adhesion molecule 3): Nectin-3
- PDZD11 (PDZ domain containing 11): PDZ domain-containing protein 11
